Ortholog: phosphatidylethanolamine N-methyltransferase
KEGG ortholog K16369
Symbol: CHO2
EC: 2.1.1.17

[Reactions catalysed]
- S-Adenosyl-L-methionine + Phosphatidylethanolamine <=> S-Adenosyl-L-homocysteine + Phosphatidyl-N-methylethanolamine (R02056)

[Pathways]
- Glycerophospholipid metabolism (map00564)
- Metabolic pathways (map01100)
- Biosynthesis of secondary metabolites (map01110)

[Modules]
- Phosphatidylcholine (PC) biosynthesis, PE => PC (M00091)

[Functional classification]
- Enzymes > 2. Transferases > 2.1  Transferring one-carbon groups > 2.1.1  Methyltransferases > 2.1.1.17  phosphatidylethanolamine N-methyltransferase

[Genes in model organisms]
- Saccharomyces cerevisiae (budding yeast): CHO2
- Schizosaccharomyces pombe (fission yeast): cho2

[Cross-references]
- GO: 0004608

[References]
- Kodaki T and Yamashita S. Yeast phosphatidylethanolamine methylation pathway. Cloning and characterization of two distinct methyltransferase genes. J Biol Chem 262:15428-35 (1987) PMID:2445736
- Boumann HA et al. The yeast phospholipid N-methyltransferases catalyzing the synthesis of phosphatidylcholine preferentially convert di-C16:1 substrates both in vivo and in vitro. J Biol Chem 279:40314-9 (2004) doi:10.1074/jbc.M406517200
